Pathway: IMP biosynthesis via de novo pathway
Organism: Elusimicrobium minutum (strain Pei191)

Class: Purine metabolism

Sub-pathway: 5-amino-1-(5-phospho-D-ribosyl)imidazole-4-carboxamide from 5-amino-1-(5-phospho-D-ribosyl)imidazole-4-carboxylate
Step 1 of 2: Phosphoribosylaminoimidazole-succinocarboxamide synthase, gene purC (Emin_0514), UniProt B2KCE9, EC 6.3.2.6
  5-amino-1-(5-phospho-D-ribosyl)imidazole-4-carboxylate + L-aspartate + ATP = (2S)-2-[5-amino-1-(5-phospho-beta-D-ribosyl)imidazole-4-carboxamido]succinate + ADP + phosphate + 2 H(+) [RHEA:22628]
  Evidence for the pathway: by sequence model

Sub-pathway: 5-formamido-1-(5-phospho-D-ribosyl)imidazole-4-carboxamide from 5-amino-1-(5-phospho-D-ribosyl)imidazole-4-carboxamide (10-formyl THF route)
Step 1 of 1: Bifunctional purine biosynthesis protein PurH, gene purH (Emin_0523), UniProt B2KCF7, EC 2.1.2.3, 3.5.4.10
  (6R)-10-formyltetrahydrofolate + 5-amino-1-(5-phospho-beta-D-ribosyl)imidazole-4-carboxamide = 5-formamido-1-(5-phospho-D-ribosyl)imidazole-4-carboxamide + (6S)-5,6,7,8-tetrahydrofolate [RHEA:22192]
  IMP + H2O = 5-formamido-1-(5-phospho-D-ribosyl)imidazole-4-carboxamide [RHEA:18445]
  Evidence for the pathway: by sequence model

Sub-pathway: IMP from 5-formamido-1-(5-phospho-D-ribosyl)imidazole-4-carboxamide
Step 1 of 1: Bifunctional purine biosynthesis protein PurH, gene purH (Emin_0523), UniProt B2KCF7, EC 2.1.2.3, 3.5.4.10
  (6R)-10-formyltetrahydrofolate + 5-amino-1-(5-phospho-beta-D-ribosyl)imidazole-4-carboxamide = 5-formamido-1-(5-phospho-D-ribosyl)imidazole-4-carboxamide + (6S)-5,6,7,8-tetrahydrofolate [RHEA:22192]
  IMP + H2O = 5-formamido-1-(5-phospho-D-ribosyl)imidazole-4-carboxamide [RHEA:18445]
  Evidence for the pathway: by sequence model
